Canonical Wnt/Beta-catenin signaling pathway
Cytochrome P450 enzymes as modulators of oncogenic signaling via the Wnt/β-catenin signaling pathway. Albert Braeuning, et al. Arch Toxicol. 2026 Jan 17;100(4). PMC13043527, F1

Schematic representation of the canonical Wnt/β-catenin signaling pathway. In the absence of an activating Wnt signal, β-catenin (CAT) is phosphorylated by a cytosolic multi-protein complex including the adenomatous polyposis coli (APC) and glycogen synthase kinase 3β (GSK) proteins, followed by ubiquitinylation and proteasomal degradation of the phosphorylated β-catenin. Wnt signals inhibit β-catenin phosphorylation and degradation, so that the protein can accumulate and translocate to the nucleus, where it is an activator of transcription of target genes together with transcription factors from the T-cell factor (TCF)/lymphoid enhancer factor family. Crosstalk with other signaling pathways can occur at the cytosolic as well as nuclear levels

Text mining of the figure suggests these Homo sapiens genes: CAT
